Thiram
Rattus norvegicus, Comparative Toxicogenomics Database, MeSH D013893

Interactions in context:
- CYP2E1 protein results in increased metabolism of Thiram (PMID 12458634)
- Thiram inhibits the reaction [Isoniazid results in increased activity of CYP2E1 protein] (PMID 12458634)
- [2-amino-3-chloro-1,4-naphthoquinone co-treated with Ziram co-treated with cyromazine co-treated with 2-methyl-4-chlorophenoxy gamma-butyric acid co-treated with pirimicarb co-treated with Thiram] results in increased expression of LEP protein (PMID 29321614)
- [2-amino-3-chloro-1,4-naphthoquinone co-treated with Ziram co-treated with cyromazine co-treated with 2-methyl-4-chlorophenoxy gamma-butyric acid co-treated with pirimicarb co-treated with Thiram] results in decreased expression of LEPR mRNA (PMID 29321614)
- [2-amino-3-chloro-1,4-naphthoquinone co-treated with Ziram co-treated with cyromazine co-treated with 2-methyl-4-chlorophenoxy gamma-butyric acid co-treated with pirimicarb co-treated with Thiram] results in decreased expression of NMB mRNA (PMID 29321614)
- [2-amino-3-chloro-1,4-naphthoquinone co-treated with Ziram co-treated with cyromazine co-treated with 2-methyl-4-chlorophenoxy gamma-butyric acid co-treated with pirimicarb co-treated with Thiram] results in increased expression of NMBR mRNA (PMID 29321614)
- [2-amino-3-chloro-1,4-naphthoquinone co-treated with Ziram co-treated with cyromazine co-treated with 2-methyl-4-chlorophenoxy gamma-butyric acid co-treated with pirimicarb co-treated with Thiram] results in increased expression of NPY1R mRNA (PMID 29321614)

Effects on cell and tissue processes:
- Flufenamic Acid inhibits the reaction [Thiram results in increased calcium ion import into cytosol], in PC12 Cells (PMID 12782107)
- Thiram results in increased calcium ion import into cytosol, in PC12 Cells (PMID 12782107)
- Thiram affects cellular zinc ion homeostasis, in Thymus Gland, Lymphocytes (PMID 26026913)
- [Thiram affects cellular zinc ion homeostasis] which results in increased abundance of Zinc, in Thymus Gland, Lymphocytes (PMID 26026913)
- 1,2-bis(2-aminophenoxy)ethane N,N,N',N'-tetraacetic acid acetoxymethyl ester inhibits the reaction [Thiram results in increased positive regulation of neuron apoptotic process], in PC12 Cells (PMID 12782107)
- Thiram results in increased positive regulation of neuron apoptotic process, in PC12 Cells (PMID 12782107)
